RHEA:53820: chenodeoxycholate + NADP(+) = 7-oxolithocholate + NADPH + H(+)

Left side:
- chenodeoxycholate: CHEBI:36234; formula C24H39O4, charge -1; SMILES C[C@H](CCC(=O)[O-])[C@H]1CC[C@H]2[C@@H]3[C@H](O)C[C@@H]4C[C@H](O)CC[C@]4(C)[C@H]3CC[C@]12C
- NADP(+) [NADP(3−)]: CHEBI:58349; formula C21H25N7O17P3, charge -3; SMILES NC(=O)c1ccc[n+]([C@@H]2O[C@H](COP(=O)([O-])OP(=O)([O-])OC[C@H]3O[C@@H](n4cnc5c(N)ncnc54)[C@H](OP(=O)([O-])[O-])[C@@H]3O)[C@@H](O)[C@H]2O)c1
Right side:
- 7-oxolithocholate: CHEBI:78605; formula C24H37O4, charge -1; SMILES C[C@H](CCC(=O)[O-])[C@H]1CC[C@H]2[C@@H]3C(=O)C[C@@H]4C[C@H](O)CC[C@]4(C)[C@H]3CC[C@]12C
- NADPH [NADPH(4−)]: CHEBI:57783; formula C21H26N7O17P3, charge -4; SMILES NC(=O)C1=CN([C@@H]2O[C@H](COP(=O)([O-])OP(=O)([O-])OC[C@H]3O[C@@H](n4cnc5c(N)ncnc54)[C@H](OP(=O)([O-])[O-])[C@@H]3O)[C@@H](O)[C@H]2O)C=CC1
- H(+) [hydron]: CHEBI:15378; formula H, charge 1; SMILES [H+]
Reaction SMILES (left to right): [H][C@@]12C[C@H](O)CC[C@]1(C)[C@@]1([H])CC[C@@]3(C)[C@@]([H])(CC[C@]3([H])[C@H](C)CCC(=O)[O-])[C@]1([H])[C@H](O)C2.NC(=O)C1=CC=C[N+]([C@@H]2O[C@H](COP(=O)([O-])OP(=O)([O-])OC[C@H]3O[C@@H](N4C=NC5=C4N=CN=C5N)[C@H](OP(=O)([O-])[O-])[C@@H]3O)[C@@H](O)[C@H]2O)=C1>>[H][C@]12CC(=O)[C@]3([H])[C@]([H])(CC[C@@]4(C)[C@@]3([H])CC[C@]4([H])[C@H](C)CCC(=O)[O-])[C@@]1(C)CC[C@@H](O)C2.NC(=O)C1=CN([C@@H]2O[C@H](COP(=O)([O-])OP(=O)([O-])OC[C@H]3O[C@@H](N4C=NC5=C4N=CN=C5N)[C@H](OP(=O)([O-])[O-])[C@@H]3O)[C@@H](O)[C@H]2O)C=CC1.[H+]
Status: approved, chemically balanced.
Gene Ontology function: GO:0004090 carbonyl reductase (NADPH) activity
Specific form of: a secondary alcohol + NADP(+) = a ketone + NADPH + H(+) (RHEA:19257)

Enzymes curated in Swiss-Prot (11 proteins, 11 organisms):
- Clostridium sardiniense (Clostridium absonum): hdha, 7alpha-hydroxysteroid dehydrogenase (G9FRD7; physiological direction left-to-right; experimental; PMID:22198717, PMID:24810359)
- Homo sapiens (Human): HSD11B1, 11-beta-hydroxysteroid dehydrogenase 1 (P28845; physiological direction right-to-left; experimental; PMID:21453287)
- Paraclostridium sordellii (Clostridium sordellii): 7alpha-hydroxysteroid dehydrogenase (P50200; physiological direction left-to-right; experimental; PMID:8050999)
- Bos taurus (Bovine): 11-beta-hydroxysteroid dehydrogenase 1 (Q8HZJ8; physiological direction right-to-left; by similarity)
- Cavia porcellus (Guinea pig): HSD11B1, 11-beta-hydroxysteroid dehydrogenase 1 (Q6QLL4; physiological direction right-to-left; by similarity)
- Mesocricetus auratus (Golden hamster): HSD11B1, 11-beta-hydroxysteroid dehydrogenase 1 (Q6R0J2; physiological direction right-to-left; by similarity)
- Mus musculus (Mouse): Hsd11b1, 11-beta-hydroxysteroid dehydrogenase 1 (P50172; physiological direction right-to-left; by similarity)
- Oryctolagus cuniculus (Rabbit): HSD11B1, 11-beta-hydroxysteroid dehydrogenase 1 (Q7M3I4; physiological direction right-to-left; by similarity)
- Ovis aries (Sheep): HSD11B1, 11-beta-hydroxysteroid dehydrogenase 1 (P51975; physiological direction right-to-left; by similarity)
- Rattus norvegicus (Rat): Hsd11b1, 11-beta-hydroxysteroid dehydrogenase 1 (P16232; physiological direction right-to-left; by similarity)
- Saimiri sciureus (Common squirrel monkey): HSD11B1, 11-beta-hydroxysteroid dehydrogenase 1 (Q29608; physiological direction right-to-left; by similarity)

Literature: PMID:22198717, PMID:8050999, PMID:21453287, PMID:24810359
